bisdesmethoxycurcumin
Rattus norvegicus, Comparative Toxicogenomics Database, MeSH C542281

Bisdesmethoxycurcumin results in decreased activity of protein:
- Ache (PMID 18930076)
